Causal activity model. Organism: Homo sapiens.

1. ubiquitin protein ligase activity, enabled by RNF126 [PMID 36563124]
   input: MRE11 [PMID 36563124]
   part of: protein K29-linked ubiquitination (part of positive regulation of double-strand break repair via homologous recombination) [PMID 36563124]
   directly positively regulates (+) step 3 (MRE11 3'-5'-DNA exonuclease activity) [PMID 36563124]
2. ubiquitin protein ligase activity, enabled by RNF126 [PMID 36563124]
   input: MRE11 [PMID 36563124]
   part of: protein K27-linked ubiquitination (part of positive regulation of double-strand break repair via homologous recombination) [PMID 36563124]
   directly positively regulates (+) step 3 (MRE11 3'-5'-DNA exonuclease activity) [PMID 36563124]
3. 3'-5'-DNA exonuclease activity, enabled by MRE11 [PMID 26240375, PMID 27889449]
   occurs in: site of double-strand break [PMID 15916964, PMID 30612738]
   part of: double-strand break repair via homologous recombination [PMID 29670289, PMID 30612738]
   provides input for step 4 (EXO1 5'-3' DNA exonuclease activity) [PMID 21325134, PMID 26240375, PMID 28867292]
4. 5'-3' DNA exonuclease activity, enabled by EXO1 [PMID 10608837]
   part of: DNA strand resection involved in replication fork processing [PMID 26240375]

Gene products: EXO1, MRE11, RNF126

Model: Ubiquitination of MRE11 by RNF126 promotes its exonuclease activity (Human).